CDH20: pathway-derived functional interactions
Reactome functional interaction network. Organism: Homo sapiens.

CDH20 is acted on by [catalysis, same complex, shared input] CTNNB1.
CDH20 is functionally linked, without direction, to [same complex, shared input] ACTA1, ACTA2, ACTB, ACTBL2, ACTC1, ACTG1, ACTG2, CTNNA2.
CDH20 is functionally linked, without direction, to [same complex] CTNNA1, CTNNA3, CTNNAL1.
CDH20 is functionally linked, without direction, to [shared input] CDH1, CDH10, CDH11, CDH12, CDH13, CDH15, CDH16, CDH17, CDH18, CDH19, CDH22, CDH23, CDH24, CDH3, CDH4, CDH5, CDH6, CDH7, CDH8, CDH9, CDHR1, CDHR2, CELSR1, CELSR2, CELSR3, DCHS1, FAT1, FAT2, PCDH1, PCDH10, PCDH11X, PCDH11Y, PCDH12, PCDH15, PCDH20, PCDH7, PCDH8, PCDH9, PCDHA1, PCDHA10, PCDHA11, PCDHA12, PCDHA13, PCDHA2, PCDHA3, PCDHA4, PCDHA5, PCDHA6, PCDHA7, PCDHA8, PCDHA9, PCDHAC1, PCDHAC2, PCDHB1, PCDHB10, PCDHB11, PCDHB12, PCDHB13, PCDHB14, PCDHB15, PCDHB16, PCDHB2, PCDHB3, PCDHB4, PCDHB5, PCDHB6, PCDHB7, PCDHB8, PCDHGA1, PCDHGA10, PCDHGA11, PCDHGA12, PCDHGA2, PCDHGA3, PCDHGA5, PCDHGA6, PCDHGA7, PCDHGA8, PCDHGB1, PCDHGB2, PCDHGB4, PCDHGB6, PCDHGB7, PCDHGC3, PCDHGC4, PCDHGC5.